biosintesis peptidoglican in Piscirickettsia salmonis
Subsystem of Fuentealb2016 - Genome-scale metabolic reconstruction (iPF215) of Piscirickettsia salmonis LF-89 (BioModels MODEL1610250000), a genome-scale metabolic model of Piscirickettsia salmonis. It holds 6 reactions and 5 genes.

1. D-AlanineD-Alanine ligase (ADP-forming), EC 6.3.2.4
   2 D-Alanine + ATP -> H+ (cpd00067_c0_c) + ADP (cpd00008_c0_c) + Ala-Ala + Phosphate (cpd00009_c0_c)  (cytoplasm)
   Genes: 0000000.0.peg.457

2. UDP-N-acetylmuramoyl-L-alanyl-D-glutamyl-meso-2,6-, EC 6.3.2.10, 6.3.2.15
   UDP-N-acetylmuramoyl-L-alanyl-D-gamma-glutamyl-meso-2-6-diaminopimelate + Ala-Ala + ATP -> H+ (cpd00067_c0_c) + ADP (cpd00008_c0_c) + UDP-N-acetylmuramoyl-L-alanyl-D-glutamyl-6-carboxy-L-lysyl-D-alanyl- D-alanine + Phosphate (cpd00009_c0_c)  (cytoplasm)
   Genes: 0000000.0.peg.463

3. Undecaprenyl-diphosphate phosphohydrolase, EC 3.6.1.27
   Bactoprenyl diphosphate + H2O (cpd00001_c0_c) -> H+ (cpd00067_c0_c) + Undecaprenylphosphate + Phosphate (cpd00009_c0_c)  (cytoplasm)
   Genes: 0000000.0.peg.1001

4. UDP-N-acetylmuramate:L-alanine ligase (ADP-forming), EC 6.3.2.8
   L-Alanine + ATP + UDP-MurNAc -> H+ (cpd00067_c0_c) + ADP (cpd00008_c0_c) + UDP-N-acetylmuramoyl-L-alanine + Phosphate (cpd00009_c0_c)  (cytoplasm)
   Genes: 0000000.0.peg.458

5. UDP-N-acetylmuramoyl-L-alanine:D-glutamate ligase(ADP-forming), EC 6.3.2.9
   D-Glutamate + UDP-N-acetylmuramoyl-L-alanine + ATP -> H+ (cpd00067_c0_c) + ADP (cpd00008_c0_c) + Phosphate (cpd00009_c0_c) + UDP-N-acetylmuramoyl-L-alanyl-D-glutamate  (cytoplasm)
   Genes: 0000000.0.peg.461

6. UDP-N-acetylmuramoyl-L-alanyl-D-glutamate:meso-2,6-, EC 6.3.2.13
   meso-2,6-Diaminopimelate + ATP + UDP-N-acetylmuramoyl-L-alanyl-D-glutamate -> H+ (cpd00067_c0_c) + ADP (cpd00008_c0_c) + UDP-N-acetylmuramoyl-L-alanyl-D-gamma-glutamyl-meso-2-6-diaminopimelate + Phosphate (cpd00009_c0_c)  (cytoplasm)